Synergism between SWR1, HIRA and FACT in histone variant exchange

Organism: Plasmodium falciparum 3D7
Source: Malaria Parasite Metabolic Pathways (MPMP)

Proteins in the map:
- H2A: PF3D7_0320900 (H2A.Z); PF3D7_0617800 (histone H2A)
- H2AZ: PF3D7_0320900 (H2A.Z)
- H2B: PF3D7_0714000 (histone H2B variant); PF3D7_1105100 (histone H2B)
- H3: PF3D7_0610400 (histone H3); PF3D7_1333700 (histone H3-like centromeric protein CSE4)
- H3.3: PF3D7_0617900 (histone H3 variant)
- H4: PF3D7_1105000 (histone H4)
- HIRA: PF3D7_0501800 (chromatin assembly factor 1 subunit a CAF1A)
- SPT16: PF3D7_1406200 (conserved Plasmodium protein, unknown function)
- SPT6: PF3D7_0517400 (FACT complex subunit SPT16, putative)
- SSRP1: PF3D7_1220900 (heterochromatin protein 1)
- SWR1: PF3D7_0820000 (helicase SRCAP, putative Snf2-related CBP activator, putative)

Category: Genetic Information Processing > Histones and their modifications
